Text mining of the figure suggests these Homo sapiens genes: CAMKK2, HDAC4, HDAC5, HDAC7, CRTC2, PFKFB3, GYS1, TBC1D1, FOXO3, CRY1, TSC2, IRS1, GBF1, PLD1, KLC2, ULK1

Caption: AMPK is activated when AMP and ADP levels in the cells rise due to variety of physiological stresses, as well as pharmacological inducers. LKB1 is the upstream kinase activating it in response to AMP increase, whereas CAMKK2 activates AMPK in response to calcium increase. Activated AMPK directly phosphorylates a number of subtrates to acutely impact metabolism and growth, as well as phosphorylating a number of transcriptional regulators that mediate long term metabolic reprogramming. Shown are all the best-established substrates to date-those needing further in vivo examination are italicized. Question marks denote candidate substrates whose identified phosphorylation sites diverge from the established optimal substrate motif (which all the others conform to). A full lineup of the identified AMPK phosphorylation sites in these substrates in . Substrates in red have been reported to serve as substrates of other AMPK family members (SIK1, SIK2, MARKs, SADs) in vivo in addition to being substrates of AMPK.
Paper: The AMP-activated protein kinase (AMPK) signaling pathway coordinates cell growth, autophagy, & metabolism. Maria M. Mihaylova, et al. Nat Cell Biol. ;13(9):1016-1023. PMC3249400, F1
Pathway figure: AMP-activated protein kinase (AMPK) signaling pathway coordinates cell growth, autophagy, & metabolism
